Arf5 (MGI:MGI:99434)
GO-CAM causal activity model. Organism: Mus musculus.

Annotated activities:
- Arf5 has GTP binding [author statement supported by traceable reference: PMID 8947846]
- Arf5 acts causally upstream of or within protein transport [author statement supported by traceable reference: PMID 8947846]
Other statements:
- Arf5 (located in cytoplasm) [direct assay: PMID 8947846]
- Arf5 (located in plasma membrane) [direct assay: PMID 8947846]